Organism: Mycolicibacterium vanbaalenii (strain DSM 7251 / JCM 13017 / BCRC 16820 / KCTC 9966 / NRRL B-24157 / PYR-1) (Mycobacterium vanbaalenii)

Sub-pathway: thiamine phosphate from 4-amino-2-methyl-5-diphosphomethylpyrimidine and 4-methyl-5-(2-phosphoethyl)-thiazole
Step 1 of 1: Thiamine-phosphate synthase, gene thiE (Mvan_0707), UniProt A1T2Z5, EC 2.5.1.3
  2-[(2R,5Z)-2-carboxy-4-methylthiazol-5(2H)-ylidene]ethyl phosphate + 4-amino-2-methyl-5-(diphosphooxymethyl)pyrimidine + 2 H(+) = thiamine phosphate + CO2 + diphosphate [RHEA:47844]
  2-(2-carboxy-4-methylthiazol-5-yl)ethyl phosphate + 4-amino-2-methyl-5-(diphosphooxymethyl)pyrimidine + 2 H(+) = thiamine phosphate + CO2 + diphosphate [RHEA:47848]
  4-methyl-5-(2-phosphooxyethyl)-thiazole + 4-amino-2-methyl-5-(diphosphooxymethyl)pyrimidine + H(+) = thiamine phosphate + diphosphate [RHEA:22328]
  Cofactors: Mg(2+)
  Function: Condenses 4-methyl-5-(beta-hydroxyethyl)thiazole monophosphate (THZ-P) and 2-methyl-4-amino-5-hydroxymethyl pyrimidine pyrophosphate (HMP-PP) to form thiamine monophosphate (TMP).
  Evidence for the pathway: by sequence model

Pathway: thiamine diphosphate biosynthesis (cofactor biosynthesis) in Mycolicibacterium vanbaalenii (strain DSM 7251 / JCM 13017 / BCRC 16820 / KCTC 9966 / NRRL B-24157 / PYR-1) (Mycobacterium vanbaalenii).
